2-Acetyl-1-alkyl-sn-glycero-3-phosphate (cpd11835) in ModelSEED biochemistry

formula C5H8O7PR, charge -2, mass 213.0; SMILES *OC[C@H](COP(=O)([O-])[O-])OC(C)=O

KEGG C01264

Formed in:
- Acetyl-CoA + 1-Alkyl-sn-glycero-3-phosphate <=> CoA + 2-Acetyl-1-alkyl-sn-glycero-3-phosphate (rxn06386, EC 2.3.1.105)
Consumed in:
- H2O + 2-Acetyl-1-alkyl-sn-glycero-3-phosphate <=> Phosphate + 1-Alkyl-2-acetyl-sn-glycerol (rxn06385, EC 3.1.3.59)